MNXR94868: 3GMP transport via diffusion (extracellular to periplasm)

Reaction: 3'-GMP [side 1] = 3'-GMP [side 2]
Mass and charge balanced. Transport between compartments.
Compounds:
- 3'-GMP (MNXM2183; chebi:60732), C10H12N5O8P, charge -2, SMILES NC1=NC2=C(N=CN2[C@@H]2O[C@H](CO)[C@@H](OP(=O)([O-])[O-])[C@H]2O)C(=O)N1

The same reaction in each source database:
- BiGG 3GMPtex (3GMP transport via diffusion (extracellular to periplasm)): Guanosine 3  phosphate C10H12N5O8P [periplasm] = Guanosine 3  phosphate C10H12N5O8P [extracellular]
- BiGG 3GMPtex_1 (3GMP transport via diffusion (extracellular to cytoplasm)): Guanosine 3  phosphate C10H12N5O8P [cytosol] = Guanosine 3  phosphate C10H12N5O8P [extracellular]
- BiGG EX_3gmp_e (3'-GMP exchange): Guanosine 3  phosphate C10H12N5O8P [model boundary] = Guanosine 3  phosphate C10H12N5O8P [extracellular]
- ModelSEED rxn07975 (3GMP transport via diffusion (extracellular to periplasm); 3GMP transport via diffusion; 3GMPtex): Gp [inside] = Gp [outside]
